Organism: Homo sapiens
Source: CellPhoneDB, flag

Members (597):
ACKR1, ACKR2, ACKR3, ACKR4, ACVR1, ACVR1B, ACVR1C, ACVR2A, ACVR2B, ACVRL1, ADCYAP1R1, ADGRA2, ADGRB1, ADGRB2, ADGRB3, ADGRE2, ADGRE5, ADGRG1, ADGRG6, ADGRL1, ADGRL2, ADGRL3, ADIPOR1, ADIPOR2, ADORA1, ADORA2A, ADORA2B, ADORA3, ADRA1A, ADRA1B, ADRA1D, ADRA2A, ADRA2B, ADRA2C, ADRB1, ADRB2, ADRB3, AGTR1, AGTR2, ALK, AMHR2, APLNR, APOBR, AR, ATP6AP2, AVPR1A, AVPR1B, AVPR2, AXL, BDKRB1
BDKRB2, BMPR1A, BMPR1B, BMPR2, BTLA, C3AR1, C5AR1, C5AR2, CALCR, CALCRL, CCKAR, CCKBR, CCR1, CCR10, CCR2, CCR3, CCR4, CCR5, CCR6, CCR7, CCR8, CCR9, CCRL2, CD160, CD2, CD200R1, CD209, CD22, CD226, CD244, CD27, CD274, CD36, CD38, CD40, CD44, CD46, CD47, CD55, CD74, CD80, CD86, CD8A, CD8B, CD93, CD96, CELSR3, CHRM1, CHRM2, CHRM3
CHRM4, CHRM5, CHRNA1, CHRNA2, CHRNA3, CHRNA4, CHRNA5, CHRNA6, CHRNA7, CHRNB1, CHRNB2, CHRNB3, CHRNB4, CHRND, CHRNE, CHRNG, CLEC2A, CLEC2B, CLEC2D, CLEC4M, CMKLR1, CMKLR2, CNR1, CNR2, CNTFR, CR2, CRHR1, CRHR2, CRLF2, CSF1R, CSF2RA, CSF2RB, CSF3R, CUBN, CX3CR1, CXCL16, CXCR1, CXCR2, CXCR3, CXCR4, CXCR5, CXCR6, CYSLTR1, CYSLTR2, DAG1, DCC, DPP4, DRD1, DRD2, DRD3
DRD4, DRD5, EDNRA, EDNRB, EFNB2, EFNB3, EGFR, EPHA1, EPHA2, EPHA3, EPHA4, EPHA5, EPHA7, EPHA8, EPHB1, EPHB2, EPHB3, EPHB4, EPHB6, EPOR, ERBB2, ERBB3, ERBB4, ESR1, ESR2, F11R, F2R, F2RL2, F2RL3, FAS, FCER2, FCGRT, FGFR1, FGFR2, FGFR3, FGFR4, FLT1, FLT3, FLT4, FPR1, FPR2, FPR3, FSHR, FZD1, FZD10, FZD2, FZD3, FZD4, FZD5, FZD6
FZD7, FZD8, FZD9, GABBR1, GABBR2, GABRA1, GABRA2, GABRA3, GABRA4, GABRA5, GABRA6, GABRB2, GABRB3, GABRD, GABRE, GABRG2, GABRQ, GALR1, GALR2, GALR3, GCGR, GFRA1, GFRA2, GFRA3, GFRA4, GHR, GHRHR, GHSR, GIPR, GLP1R, GLP2R, GLRA1, GLRA2, GLRB, GNRHR, GNRHR2, GPER1, GPR143, GPR15, GPR151, GPR17, GPR37, GPR37L1, GPR39, GPR55, GPR75, GRIA1, GRIA2, GRIA3, GRIA4
GRID2, GRIK1, GRIK2, GRIK3, GRIK4, GRIK5, GRIN1, GRIN2A, GRIN2B, GRIN2C, GRIN2D, GRM1, GRM2, GRM3, GRM4, GRM5, GRM6, GRM7, GRM8, GRPR, HAVCR2, HBEGF, HCRTR1, HCRTR2, HLA-A, HLA-B, HLA-C, HLA-G, HRH1, HRH2, HRH3, HRH4, HTR1A, HTR1B, HTR1D, HTR1E, HTR1F, HTR2A, HTR2B, HTR2C, HTR3A, HTR3B, HTR3C, HTR3D, HTR3E, HTR4, HTR5A, HTR6, HTR7, ICAM1
ICOS, IFNAR1, IFNAR2, IFNGR1, IFNGR2, IFNLR1, IGF1R, IGF2R, IGFLR1, IL10RA, IL10RB, IL11RA, IL12RB1, IL12RB2, IL13RA1, IL13RA2, IL15RA, IL17RA, IL17RB, IL17RC, IL17RE, IL18R1, IL18RAP, IL1R1, IL1R2, IL1RAP, IL1RAPL1, IL1RL1, IL1RL2, IL20RA, IL20RB, IL21R, IL22RA1, IL23R, IL27RA, IL2RA, IL2RB, IL2RG, IL3RA, IL4R, IL5RA, IL6R, IL6ST, IL7R, IL9R, INSR, ITGA1, ITGA10, ITGA11, ITGA2
ITGA2B, ITGA3, ITGA4, ITGA5, ITGA6, ITGA7, ITGA8, ITGA9, ITGAD, ITGAE, ITGAL, ITGAM, ITGAV, ITGAX, ITGB1, ITGB2, ITGB3, ITGB4, ITGB5, ITGB6, ITGB7, ITGB8, JAML, KDR, KIR2DL1, KIR2DL3, KIR2DL5A, KIR3DL1, KIR3DL2, KIR3DS1, KISS1R, KIT, KLRB1, KLRC1, KLRC2, KLRC3, KLRD1, KLRF1, KLRF2, KLRG1, KLRK1, LAIR1, LEPR, LGR4, LGR5, LGR6, LHCGR, LIFR, LILRA4, LILRB1
LILRB2, LILRB4, LPAR1, LPAR2, LPAR3, LRP4, LRP5, LRP6, LRP8, LTB4R, LTB4R2, LTBR, MC1R, MC2R, MC3R, MC4R, MC5R, MCHR1, MCHR2, MERTK, MET, MLNR, MPL, MRC1, MST1R, MTNR1A, MTNR1B, MUSK, NCAM1, NCR3, NECTIN1, NECTIN2, NECTIN4, NGFR, NMBR, NMUR1, NMUR2, NOTCH1, NOTCH2, NOTCH3, NOTCH4, NPBWR1, NPBWR2, NPFFR1, NPFFR2, NPR1, NPSR1, NPY1R, NPY2R, NPY4R
NPY5R, NR1H2, NR1H3, NR1H4, NR1I2, NR3C1, NR3C2, NRG1, NRP1, NRP2, NTRK1, NTRK2, NTRK3, NTSR1, NTSR2, OLR1, OPRD1, OPRK1, OPRL1, OPRM1, OSMR, OXER1, OXTR, PDCD1, PDCD1LG2, PDGFRA, PDGFRB, PECAM1, PIGR, PILRA, PLAUR, PLXNA3, PLXNA4, PLXNB1, PLXNB2, PLXNB3, PLXNC1, PLXND1, PPARA, PPARG, PRLHR, PRLR, PROCR, PROKR1, PROKR2, PTGDR, PTGDR2, PTGER1, PTGER2, PTGER3
PTGER4, PTGFR, PTGIR, PTH1R, PTH2R, PTPRD, PTPRF, PTPRS, PVR, QRFPR, RAMP1, RAMP2, RAMP3, ROBO1, ROBO2, ROBO3, ROR1, ROR2, RORA, RORB, RORC, RTN4R, RXFP1, RXFP2, RXFP3, RXFP4, RYK, S1PR2, SCARA5, SCTR, SELPLG, SEMA4C, SEMA4D, SIRPA, SIRPB1, SLC1A5, SLC22A17, SORL1, SORT1, SSTR1, SSTR2, SSTR3, SSTR4, SSTR5, STRA6, SUSD2, TAAR1, TACR1, TACR2, TACR3
TBXA2R, TEK, TFR2, TFRC, TGFBR1, TGFBR2, TGFBR3, THBD, THRA, TLR8, TMEM219, TNFRSF10A, TNFRSF10B, TNFRSF10C, TNFRSF10D, TNFRSF11A, TNFRSF12A, TNFRSF13B, TNFRSF13C, TNFRSF14, TNFRSF17, TNFRSF18, TNFRSF1A, TNFRSF1B, TNFRSF21, TNFRSF25, TNFRSF4, TNFRSF8, TNFRSF9, TNFSF11, TREM2, TREML2, TRHR, TSHR, TYRO3, ULBP1, UNC5A, UNC5B, UNC5C, UNC5D, UTS2R, VDR, VIPR1, VIPR2, VLDLR, VSIR, XCR1

Category: receptor